PflR - Streptococcaceae
Streptococcaceae, RegPrecise 3

Biological process: Formate metabolism
Regulator family: DeoR
Regulator type: Transcription factor
Regulation mode: repressor
Genomes: Streptococcus pyogenes M1 GAS (6 genes); Streptococcus pneumoniae TIGR4 (6 genes); Streptococcus agalactiae 2603V/R (3 genes); Streptococcus mutans UA159 (5 genes); Streptococcus uberis 0140J (5 genes); Streptococcus sanguinis SK36 (6 genes); Streptococcus suis 05ZYH33 (4 genes); Streptococcus gordonii str. Challis substr. CH1 (6 genes); Streptococcus dysgalactiae subsp. equisimilis GGS_124 (6 genes); Streptococcus equi subsp. zooepidemicus MGCS10565 (6 genes)
Most common sites: TCGTAATTGATTTATTTACGT, ACGTAAATAAATCAATTACGA, AAGAAACGTTTATAATTTCGT, TCGTAATTGTTTTTCTTTCGT, ACGAAAGAAAAACAATTACGA, AAGAAATAAAAATATTTTCGA

Regulated gene orthologs, most conserved first:
- pflA (Pyruvate formate-lyase activating enzyme (EC 1.97.1.4)): 10 of 10 genomes (SPy2055, SP_0245, SAG0325, SMU.490, SUB0156, SSA_0277, SSU05_0705, SGO_1794, SDEG_0169, Sez_1815)
- pflR (Pyruvate-formate lyase operon transcriptional regulator, DeoR family): 10 of 10 genomes (SPy2054, SP_0246, SAG0326, SMU.491, SUB0157, SSA_0278, SSU05_0706, SGO_1793, SDEG_0170, Sez_1814)
- SPy2053 (Predicted transcriptional regulator, DeoR family): 9 of 10 genomes (SPy2053, SP_0247, SAG0327, SUB0158, SSA_0279, SSU05_0707, SGO_1792, SDEG_0171, Sez_1813)
- pflB (Pyruvate formate-lyase (EC 2.3.1.54)): 8 of 10 genomes (SPy2049, SP_0251, SMU.493, SUB0160, SSA_0285, SGO_1788, SDEG_0175, Sez_1808)
- tal (transaldolase family protein): 8 of 10 genomes (SPy2048, SP_0252, SMU.494, SUB0161, SSA_0286, SGO_1787, SDEG_0176, Sez_1807)
- gldA (Glycerol dehydrogenase (EC 1.1.1.6)): 7 of 10 genomes (SPy2047, SP_0253, SMU.495, SSA_0287, SGO_1786, SDEG_0177, Sez_1806)
